One subsystem of iIS312, a genome-scale metabolic model of Trypanosoma cruzi Dm28c: 7 reactions and 8 genes.

1. Acetyl-CoA C-acyltransferase, EC 2.3.1.9, 2.3.1.16
   2-Methyl-3-acetoacetyl-CoA + CoA => Acetyl-CoA + Propanoyl-CoA  (mitochondria)
   Genes: TCDM_04889 or TCDM_08701
   Rhea 30719, 30720; KEGG R00927; MetaNetX MNXR95195

2. 3-methyl-2-oxobutanoate dehydrogenase (2-methylpropanoyl-transferring).
   4-Methyl-2-oxopentanoate + H+ + Lipoamide C8H15NOS2 => S 3 Methylbutanoyl dihydrolipoamide + CO2  (mitochondria)
   Genes: TCDM_03721 and TCDM_04186

3. S-(3-Methylbutanoyl)-dihydrolipoamide
   S 3 Methylbutanoyl dihydrolipoamide + CoA => Dihydrolipoamide C8H17NOS2 + Isovaleryl-CoA  (mitochondria)
   Genes: TCDM_07278

4. Isovaleryl-coa dehydrogenase, EC 1.3.99.10, 1.3.8.7, 1.3.8.4
   FAD + Isovaleryl-CoA => 3-Methylbut-2-enoyl-CoA + FADH2  (mitochondria)
   Genes: TCDM_08009
   Rhea 12277, 31063; KEGG R04095; MetaNetX MNXR95318

5. Methylcrotonoyl-CoA carboxylase, mitochondrial, EC 6.4.1.4
   3-Methylbut-2-enoyl-CoA + ATP C10H12N5O13P3 + Bicarbonate => 3-Methylglutaconyl-CoA + ADP C10H12N5O10P2 + H+ + Phosphate  (mitochondria)
   Genes: TCDM_00642
   KEGG R04138; MetaNetX MNXR101411

6. 3-hydroxyisobutyryl-CoA hydrolase
   H2O + S 3 Hydroxyisobutyryl CoA C25H38N7O18P3S => 3-Hydroxy-2-methylpropanoate + CoA + 2 H+  (mitochondria)
   Genes: TCDM_02731

7. Methylglutaconyl-CoA hydratase, EC 4.2.1.18
   3-Methylglutaconyl-CoA + H2O <=> Hydroxymethylglutaryl CoA  (cytosol)
   MetaNetX MNXR101513

Subsystem: *Valine, leucine, and isoleucine degradation